Caption: Proposed scheme for the final biosynthetic reactions of the 2-C-methyl-d-erythritol 4-phosphate (MEP) pathway in Escherichia coli. Initially, 1-deoxy-d-xylulose 5-phosphate (DOXP) is converted into MEP by DOXP reductoisomerase (Dxr). Subsequently, the enzymes YgbP, YchB and YgbB catalyse the transformation of MEP into 2-C-methyl-d-erythritol 2,4-cyclopyrophosphate (MEcPP), with a molecular mass (Mr) of 278. GcpE is involved in the next step(s) using MEcPP as substrate to produce the γδ T-cell activator, (E)-4-hydroxy-3-methyl-but-2-enyl pyrophosphate (HMB-PP) with Mr 262, whereas LytB mediates a/the subsequent reaction leading to IPP.
Paper: Accumulation of a potent γδ T-cell stimulator after deletion of the lytB gene in Escherichia coli. Matthias Eberl, et al. Immunology. 2002 Jun;106(2):200-211. PMC1782719, F8
Pathway figure: Proposed scheme for the final biosynthetic reactions of the 2-C-methyl-d-erythritol 4-phosphate (MEP) pathway in Escherichia coli
